A KEGG ortholog group

This ortholog is MPN domain-containing protein.
KEGG ortholog K24173
Symbol: MPND

## Genes in model organisms
Homo sapiens (human): MPND
Mus musculus (house mouse): Mpnd
Drosophila melanogaster (fruit fly): CG4751
Rattus norvegicus (rat): Mpnd
